1-deoxy-D-xylulose 5-phosphate biosynthesis in Alkaliphilus oremlandii (strain OhILAs) (Clostridium oremlandii (strain OhILAs))

Class: Metabolic intermediate biosynthesis

Sub-pathway: 1-deoxy-D-xylulose 5-phosphate from D-glyceraldehyde 3-phosphate and pyruvate
Step 1 of 1: 1-deoxy-D-xylulose-5-phosphate synthase, gene dxs (Clos_1607), UniProt A8MFI7, EC 2.2.1.7
  D-glyceraldehyde 3-phosphate + pyruvate + H(+) = 1-deoxy-D-xylulose 5-phosphate + CO2 [RHEA:12605]
  Cofactors: Mg(2+), thiamine diphosphate
  Function: Catalyzes the acyloin condensation reaction between C atoms 2 and 3 of pyruvate and glyceraldehyde 3-phosphate to yield 1-deoxy-D-xylulose-5-phosphate (DXP).
  Evidence for the pathway: by sequence model
